Organism: Homo sapiens

Complexes listed under this subunit:
- [this subunit] x6, HAMP x6 [PDB; PDB:4qae]
- [this subunit] x2 [PDB; PDB:5khp, PDB:3dtq, PDB:3hwe, PDB:3u0d, PDB:3hwf, PDB:1dfv, PDB:5kic, PDB:4k19]

Subunit: LCN2